Candidate Homo sapiens genes, from OCR of the figure and alias matching: SCGB1D4

Caption: The six enzymes involved are (1) Branched chain amino acid aminotransferase; (2) Branched chain keto acid dehydrogenase; (3) Short / branched chain acyl CoA dehydrogenase; (4) Tiglyl CoA hydratase; (5) 2-Methyl-3-hydroxylbutyryl CoA dehydrogenase and (6) T2 thiolase (β-ketoacyl CoA thiolase).
Paper: Metabolic annotation of 2-ethylhydracrylic acid. Robert O. Ryan. Clin Chim Acta. ;448:91-97. PMC4618168, Figure 2
Pathway figure: Metabolic annotation of 2-ethylhydracrylic acid
